Drug: Marbofloxacin (USP/INN)
KEGG drug D08156
Also called: Marbocyl (TN)

Properties
Formula: C17H19FN4O4
Exact mass: 362.1390
Mol weight: 362.36

Efficacy
Antibacterial (veterinary)

Class
Antibacterial
DG01550  Quinolone
DG01549  Fluoroquinolone

Classification
Drug groups > Antibacterial > DG01550  Quinolone > DG01549  Fluoroquinolone
Antimicrobials > Antibacterials > Nucleic acid synthesis inhibitor > Fluoroquinolone

Comment
Fluoroquinolones
veterinary medicine

Cross-references
CAS: 115550-35-1
PubChem: 96024846
LigandBox: D08156
NIKKAJI: J561.815K
